Natamycin (USP/INN)
KEGG drug D00884
Also called: Pimaricin (JP19); Natacyn (TN)

Properties
  Formula: C33H47NO13
  Exact mass: 665.3047
  Mol weight: 665.72
  Type: PK
  Source: Streptomyces natalensis
  Sequence: 0 Mak  1 Mad  2 Mad  3 Mad  4 Mad  5 Mak  6 Mak  7 Mtk  8 Man 9 Mak  10 Mad  11 Mad  12 Man

Efficacy
  Antibacterial, Antifungal

Targets
  Ergosterol

Classification
  Anatomical Therapeutic Chemical (ATC) classification > A ALIMENTARY TRACT AND METABOLISM > A01 STOMATOLOGICAL PREPARATIONS > A01A STOMATOLOGICAL PREPARATIONS > A01AB Antiinfectives and antiseptics for local oral treatment > A01AB10 Natamycin
  Anatomical Therapeutic Chemical (ATC) classification > A ALIMENTARY TRACT AND METABOLISM > A07 ANTIDIARRHEALS, INTESTINAL ANTIINFLAMMATORY/ANTIINFECTIVE AGENTS > A07A INTESTINAL ANTIINFECTIVES > A07AA Antibiotics > A07AA03 Natamycin
  Anatomical Therapeutic Chemical (ATC) classification > D DERMATOLOGICALS > D01 ANTIFUNGALS FOR DERMATOLOGICAL USE > D01A ANTIFUNGALS FOR TOPICAL USE > D01AA Antibiotics > D01AA02 Natamycin
  Anatomical Therapeutic Chemical (ATC) classification > G GENITO URINARY SYSTEM AND SEX HORMONES > G01 GYNECOLOGICAL ANTIINFECTIVES AND ANTISEPTICS > G01A ANTIINFECTIVES AND ANTISEPTICS, EXCL. COMBINATIONS WITH CORTICOSTEROIDS > G01AA Antibiotics > G01AA02 Natamycin
  Anatomical Therapeutic Chemical (ATC) classification > S SENSORY ORGANS > S01 OPHTHALMOLOGICALS > S01A ANTIINFECTIVES > S01AA Antibiotics > S01AA10 Natamycin
  USP drug classification > Ophthalmic Agents > Ophthalmic Anti-Infectives > Antifungal, Ophthalmic > Natamycin
  Therapeutic category of drugs in Japan > 1  Agents affecting nervous system and sensory organs > 13  Agents affecting sensory organs > 131  Ophthalmic agents > 1317  Ophthalmic antibiotics
  Antimicrobials > Antifungals > Cell membrane function inhibitor > Polyene macrolide
  Antimicrobials abbreviations > Antifungals > Cell membrane function inhibitor > Polyene macrolide
  Drugs listed in the Japanese Pharmacopoeia > Chemicals

Comment
  Polyene
  Same as: C08073
  Therapeutic category: 1317
  ATC code: A01AB10 A07AA03 D01AA02 G01AA02 S01AA10
  Product: D00884<JP/US>

Cross-references
  CAS: 7681-93-8
  PubChem: 7847948
  ChEBI: 7488
  LigandBox: D00884
  J-GLOBAL: J3.429K
